MNXR153222: steroyl-CoA,hydrogen-donor:oxygen oxidoreductase

Reaction: octadecanoyl-CoA + 2 Ferrocytochrome b5 + O2 = (9Z)-octadecenoyl-CoA + 2 Ferricytochrome b5 + 2 H2O
Not balanced or not checked.
Compounds:
- octadecanoyl-CoA (MNXM1104352; chebi:57394), C39H66N7O17P3S, charge -4, SMILES CCCCCCCCCCCCCCCCCC(=O)SCCNC(=O)CCNC(=O)[C@H](O)C(C)(C)COP(=O)([O-])OP(=O)([O-])OC[C@H]1O[C@@H](N2C=NC3=C2N=CN=C3N)[C@H](O)[C@@H]1OP(=O)([O-])[O-]
- Ferrocytochrome b5 (MNXM726619; seedM:cpd11797)
- O2 (MNXM735438; chebi:15379), O2, charge 0, SMILES O=O
- (9Z)-octadecenoyl-CoA (MNXM1364155; chebi:57387), C39H64N7O17P3S, charge -4, SMILES CCCCCCCC/C=C\CCCCCCCC(=O)SCCNC(=O)CCNC(=O)[C@H](O)C(C)(C)COP(=O)([O-])OP(=O)([O-])OC[C@H]1O[C@@H](N2C=NC3=C2N=CN=C3N)[C@H](O)[C@@H]1OP(=O)([O-])[O-]
- Ferricytochrome b5 (MNXM726600; seedM:cpd11795)
- H2O (WATER; mnx:WATER), H2O, charge 0, SMILES [H]O[H]
EC numbers: 1.14.19.1 (stearoyl-CoA 9-desaturase)

The same reaction in each source database:
- ModelSEED rxn14024 (steroyl-CoA,hydrogen-donor:oxygen oxidoreductase; R02222): O2 + 2 H+ + strcoa + 2 Ferrocytochrome b5 = 2 H2O + Oleoyl-CoA + 2 Ferricytochrome b5
